Data on one enzyme class from the literature (BRENDA) (part 3 of 11)

Substrates and products (continued):
- decylubiquinol + 2 ferricytochrome c -> decylubiquinone + 2 ferrocytochrome c + H+ [side 2]; Saccharomyces cerevisiae [Gutierrez-Cirlos 2002]
- decylubiquinol + ferricytochrome c -> decylubiquinone + ferrocytochrome c; Saccharomyces cerevisiae [Cape 2005b, Ding 2006, Forquer 2006]
- decylubiquinol + ferricytochrome c -> decylubiquinone + ferrocytochrome c (horse heart cytochrome c, half of the center N sites was insensitive to decylubiquinol); Saccharomyces cerevisiae [Covian 2006]
- dihydroubiquinone + ferricytochrome c -> ubiquinone + ferrocytochrome c + 2 H+; Bos taurus [Hatefi 1978]
- menaquinol + 2 ferricytochrome c -> menaquinone + 2 ferrocytochrome c + 2 H+; Saccharomyces cerevisiae, Shewanella oneidensis [Snyder 1998, Fu 2014]
- naphthoquinol + 2 ferricytochrome c -> naphthoquinone + 2 ferrocytochrome c + 2 H+; Aquifex aeolicus [Schuetz 2003]
- nonylubiquinol + 2 ferricytochrome c -> nonylubiquinone + 2 ferrocytochrome c + 2 H+; Saccharomyces cerevisiae, Bos taurus [Brandt 1997]
- plastohydroquinol + 2 ferricytochrome c -> plastohydroquinone + 2 ferrocytochrome c + 2 H+; Saccharomyces cerevisiae, Bos taurus [Brandt 1997]
- plastoquinol-1 + 2 ferricytochrome c -> plastoquinone-1 + 2 ferrocytochrome c + 2 H+; Cereibacter sphaeroides [Gabellini 1982]
- plastoquinol-9 + 2 ferricytochrome c -> plastoquinone-9 + 2 ferrocytochrome c + 2 H+; Cereibacter sphaeroides [Gabellini 1982]
- quinol + 2 ferricytochrome c -> quinone + 2 ferrocytochrome c + H+ [side 2]; Paracoccus denitrificans [Yang 1986]
- quinol + 2 ferricytochrome c1 -> quinone + 2 ferrocytochrome c1 + H+ [side 2]; Trichormus variabilis, Rhodospirillum rubrum, Paracoccus denitrificans, Rhodobacter capsulatus, Bacillus sp. (in: Bacteria) [Hauska 1983, Kriauciunas 1989, Trumpower 1990]
- quinol + 2 horse heart ferricytochrome c1 -> quinone + 2 horse heart ferrocytochrome c1 + H+ [side 2]; Cereibacter sphaeroides [Andrews 1990]
- rhodoquinol-3 + 2 ferricytochrome c -> rhodoquinone-3 + 2 ferrocytochrome c + 2 H+ (a substrate-induced wQ-cycle bypass reaction leading to production of superoxide; product: i.e. 2-amino-5-farnesyl-3-methoxy-6-methyl-1,4-benzoquinone); Saccharomyces cerevisiae [Cape 2005b]
- tetramethyl-p-benzoquinol + cytochrome c -> tetramethyl-p-benzoquinone + reduced cytochrome c (duroquinol); Bos taurus [Nelson 1978]
- ubideuteroquinol + cytochrome c -> ubideuteroquinone + reduced cytochrome c; Saccharomyces cerevisiae, Bos taurus [Brandt 1997]
- ubihydroquinol + cytochrome c -> ubihydroquinone + reduced cytochrome c; Saccharomyces cerevisiae, Bos taurus [Brandt 1997]
- ubiquinol + 2 4-carboxy-2,6-dinitrophenyllysine27-ferricytochrome c -> ubiquinone + 2 4-carboxy-2,6-dinitrophenyllysine27-ferrocytochrome c + 2 H+ (cytochrome c from horse, modified at Lys27); Bos taurus [Speck 1984]
- ubiquinol + 2 ferricyanide -> ubiquinone + 2 ferrocyanide + 2 H+; Bos taurus, Cereibacter sphaeroides [Yin 2010]
- ubiquinol + 2 ferricytochrome c -> ubiquinone + 2 ferrocytochrome c + 2 H+; Saccharomyces cerevisiae, Bos taurus, Neurospora crassa, Cereibacter sphaeroides, Trichormus variabilis, Paracoccus denitrificans, Saccharomyces pastorianus, Cyberlindnera jadinii, Rattus norvegicus, Columba sp., Rhodobacter capsulatus, Rhodospirillum rubrum, Rhodospirillum rubrum S1, Spinacia oleracea, Neurospora crassa 74A, Sus scrofa, Ovis aries, Homo sapiens, Tetradesmus obliquus, Euglena gracilis, Blastochloris viridis, Cereibacter sphaeroides GA, Cereibacter sphaeroides R-26, Saccharomyces pastorianus NCYC74, Saccharomyces cerevisiae FL100, Helianthus tuberosus, Rhodobacter capsulatus SB1003, Thermus thermophilus, Gallus sp., Saccharomyces cerevisiae DL1, Mus musculus, Rhodopseudomonas palustris, Rhodopseudomonas palustris Morita, Bacillus sp. (in: Bacteria), Chlorobium limicola, Bradyrhizobium japonicum, Trypanosoma brucei, Pseudomonas stutzeri, Leishmania tarentolae, Allochromatium vinosum, Rhizobium phaseoli, Nostoc sp., Alkalihalobacillus alcalophilus, Chloroflexus aurantiacus, Pseudomonas cichorii, Heliobacterium chlorum, Fuscovulum blasticum, Rhodovulum sulfidophilum, Saccharomyces cerevisiae D 273-10B, Rhodobacter capsulatus pMTO-404/MTRKB1, Paramecium aurelia, Solanum tuberosum, Neurospora crassa SL 74OR23-1A FGSC No. 987, Cereibacter sphaeroides BC17, Rubrivivax gelatinosus, Neisseria meningitidis, Gallus gallus [Hauska 1983, Wikström 1981, Hatefi 1979, Katan 1976, Rieske 1976, Marres 1977, Nelson 1977, Hatefi 1978, Nelson 1978, Palmer 1978, Siedow 1978, Weiss 1978, von Jagow 1978, Ragman 1979, Weiss 1979, Engel.W.D.; Schaegger 1980, Wakabayashi 1980, Yu 1980, De Vries 1980, Yu 1982a, Anderson 1982, Diggens 1982, Gabellini 1982, Wakabayashi 1982, Yu 1982b]
- ubiquinol + 2 ferricytochrome c -> ubiquinone + 2 ferrocytochrome c + 2 H+; further papers [Van Loon 1982, Engel 1983, Hovmöller 1983, Schaegger 1983, Yu 1983, Van Loon 1983a, Van Loon 1983b, Froud 1984a, Froud 1984b, Glaser 1984, Robertson 1984, Speck 1984, Yu 1984, Borchart 1985, Bowyer 1985, Eposti 1985, Gwak 1985, Wakabayashi 1985, Yu 1985, Borchart 1986, Linke 1986, Moser 1986, Nalecz 1986, Schaegger 1986, Shimomura 1986]
- ubiquinol + 2 ferricytochrome c -> ubiquinone + 2 ferrocytochrome c + 2 H+; further papers [Tzagoloff 1986, Valpuesta 1986, Weiss 1986, Yang 1986, Beckmann 1987, Daldal 1987, Davidson 1987, Degli Esposti 1987, Meinhardt 1987, Oudshoorn 1987, Schaegger 1987, Weiss 1987, Brasseur 1988, Gonzales-Halphen 1988, Takamiya 1988, Di Rago 1988, Degli Esposti 1989, Kriauciunas 1989, Wu 1989, Andrews 1990, Morgan-Hughes 1990, Schmitt 1990, Trumpower 1990, Usui 1990, Weiss 1990]
- ubiquinol + 2 ferricytochrome c -> ubiquinone + 2 ferrocytochrome c + 2 H+; further papers [Cavazzoni 1993, Robertson 1993, Yu 1993, Bruel 1995, Saribas 1995, Schaegger 1995, Schulte 1995, Bouzidi 1996, Brandt 1997, Matsuno-Yagi 1997, Orii 1997, Murakami 1998, Saribas 1998, Snyder 1998, Guergova-Kuras 1999, Hong 1999, Brass 2001, Matsuno-Yagi 2001, Ouchane 2002, Rotsaert 2008a, Gille 2007, Kleinschroth 2011, Xia 2013]
- ubiquinol + 2 ferricytochrome c -> ubiquinone + 2 ferrocytochrome c + 2 H+ (algal cytochrome c); Spinacia oleracea [Hauska 1983]
- ubiquinol + 2 ferricytochrome c -> ubiquinone + 2 ferrocytochrome c + 2 H+ (product: interaction with ubiquinone at the QN site, overview); Bos taurus [Xia 2013]
- ubiquinol + 2 ferricytochrome c -> ubiquinone + 2 ferrocytochrome c + 2 H+ (under physiological conditions, the dimeric cytochrome bc1 complex is suggested to be continually primed by prompt oxidation of membrane ubiquinol via center N yielding a bound semiquinone in this center and a reduced, high-potential heme b in the other monomer of the enzyme. Then the oxidation of each ubiquinol molecule in center P is followed by ubiquinol formation in center N, proton translocation and generation of membrane voltage); Rhodobacter capsulatus [Mulkidjanian 2007]
- ubiquinol + 2 ferricytochrome c -> ubiquinone + 2 ferrocytochrome c + 2 H+[side 2]; Homo sapiens [Bouzidi 1996]
- ubiquinol + 2 ferricytochrome c2 -> ubiquinone + 2 ferrocytochrome c2 + 2 H+[side 2]; Cereibacter sphaeroides [Gabellini 1982]
- ubiquinol + 2 ferricytochrome c552 -> ubiquinone + 2 ferrocytochrome c552 + 2 H+; Paracoccus denitrificans [Kleinschroth 2011]
- ubiquinol + cytochrome c2 -> ubiquinone + reduced cytochrome c2; Rhodopseudomonas palustris, Rhodopseudomonas palustris Morita [Takamiya 1988]
- ubiquinol + ferricytochrome b-561 -> ubiquinone + ferrocytochrome b-561; Cereibacter sphaeroides, Cereibacter sphaeroides GA [Glaser 1984]
- ubiquinol + ferricytochrome b-562 -> ubiquinone + ferrocytochrome b-562; Cereibacter sphaeroides [Degli Esposti 1989]
- ubiquinol + ferricytochrome c -> ubiquinone + ferrocytochrome c; Saccharomyces cerevisiae [Ding 2006]
- ubiquinol + ferricytochrome c -> ubiquinone + ferrocytochrome c + H+; Shewanella oneidensis, Plasmodium berghei, Plasmodium berghei ANKA [Fu 2014, Siregar 2015]
- ubiquinol + horse heart cytochrome c -> ?; Saccharomyces cerevisiae, Cereibacter sphaeroides, Cereibacter sphaeroides GA, Cereibacter sphaeroides R-26, Rhodopseudomonas palustris, Rhodopseudomonas palustris Morita [Katan 1976, Gabellini 1982, Yu 1983, Froud 1984a, Takamiya 1988, Andrews 1990, Brandt 1997]
- ubiquinol + plastocyanin -> ?; Spinacia oleracea [Hauska 1983]
- ubiquinol 10 + cytochrome c -> ubiquinone 10 + reduced cytochrome c; Bos taurus, Cereibacter sphaeroides, Cereibacter sphaeroides GA, Cereibacter sphaeroides R-26 [Yu 1984, Usui 1990, Orii 1997]
- ubiquinol 2 + cytochrome c -> ubiquinone 2 + reduced cytochrome c; Bos taurus, Helianthus tuberosus, Saccharomyces cerevisiae, Saccharomyces cerevisiae D 273-10B [Engel.W.D.; Schaegger 1980, Eposti 1985, Cavazzoni 1993, Orii 1997]
- ubiquinol 3 + cytochrome c -> ubiquinone 3 + reduced cytochrome c; Bos taurus [Engel.W.D.; Schaegger 1980]
- ubiquinol 4 + cytochrome c -> ubiquinone 4 + reduced cytochrome c; Cereibacter sphaeroides, Cereibacter sphaeroides GA [Gabellini 1982]
- ubiquinol 9 + cytochrome c -> ubiquinone 9 + reduced cytochrome c; Bos taurus, Neurospora crassa, Cereibacter sphaeroides, Cereibacter sphaeroides GA [Engel.W.D.; Schaegger 1980, Gabellini 1982, Engel 1983]
- ubiquinol-1 + cytochrome c -> ubiquinone-1 + reduced cytochrome c; Bos taurus, Saccharomyces cerevisiae, Cereibacter sphaeroides, Cereibacter sphaeroides GA, Saccharomyces cerevisiae D 273-10B [Engel.W.D.; Schaegger 1980, Gabellini 1982, Cavazzoni 1993]
- ubiquinol-2 + 2 ferricytochrome c -> ubiquinone-2 + 2 ferrocytochrome c + 2 H+; Saccharomyces cerevisiae, Bos taurus [Trumpower 2002, Cape 2005a]
- ubiquinol-2 + 2 ferricytochrome c -> ubiquinone-2 + 2 ferrocytochrome c + 2 H+ (activity is highest near physiological ionic strength and decreases at higher concentrations); Saccharomyces cerevisiae [Hunte 2002]
- ubiquinol-2 + 2 ferricytochrome c -> ubiquinone-2 + 2 ferrocytochrome c + 2 H+ (anti-cooperative oxidation of ubiquinol, reversible partial reaction); Saccharomyces cerevisiae [Covian 2004]
- ubiquinol-2 + 2 ferricytochrome c -> ubiquinone-2 + 2 ferrocytochrome c + 2 H+ (binding interaction of ubiquinone with cytochrome b, overview); Bos taurus [Gao 2003]
- ubiquinol-2 + 2 ferricytochrome c -> ubiquinone-2 + 2 ferrocytochrome c + 2 H+ (rate-limiting is the transfer of the first electron from ubiquinol to the [2Fe-2S] cluster of the Rieske iron-sulfur-protein at the Qo-side, reaction energy profile); Cereibacter sphaeroides [Crofts 2004]
- ubiquinol-2 + 2 ferricytochrome c -> ubiquinone-2 + 2 ferrocytochrome c + 2 H+ (ubiquinol binds to the specific binding pocket of the cytochrome bc1 complex); Saccharomyces cerevisiae [Kessl 2005]
- ubiquinol-2 + 2 ferricytochrome c <=> ubiquinone-2 + 2 ferrocytochrome c + 2 H+; Saccharomyces cerevisiae [Gutierrez-Cirlos 2004]

Enzyme: EC 7.1.1.8: quinol-cytochrome-c reductase.

References:
[Hauska 1983] Hauska, G.; Hurt, E.; Gabellini, N.; Lockau, W. Comparative aspects of quinol-cytochrome c/plastocyanin oxidoreductases (1983), Biochim. Biophys. Acta, 726, 97-133.
[Wikström 1981] Wikström, M.; Krab, K.; Saraste, M. Proton-translocating cytochrome complexes (1981), Annu. Rev. Biochem., 50, 623-655.
[Hatefi 1979] Hatefi, Y.; Galante, Y.M.; Stiggall, D.L.; Ragan, C.I. Proteins, polypeptides, prosthetic groups, and enzymic properties of complexes I, II, III, IV, and V of the mitochondrial oxidative phosphorylation system (1979), Methods Enzymol., 56, 577-602.
[Katan 1976] Katan, M.B.; Pool, L.; Groot, G.S.P. The cytochrome bc1 complex of yeast mitochondria. Isolation and partial characterization of the cytochrome bc1 complex and cytochrome b (1976), Eur. J. Biochem., 65, 95-105.
[Rieske 1976] Rieske, J.S. Composition, structure, and function of complex III of the respiratory chain (1976), Biochim. Biophys. Acta, 456, 195-247.
[Marres 1977] Marres, C.A.M.; Slater, E.C. Polypeptide composition of purified QH2: cytochrome c oxidoreductase from beef-heart mitochondria (1977), Biochim. Biophys. Acta, 462, 531-548.
[Nelson 1977] Nelson, B.D.; Mendel-Hartvig, I. Immunological studies on beef-heart ubiquinol-cytochrome c reductase (complex III) (1977), Eur. J. Biochem., 80, 267-274.
[Hatefi 1978] Hatefi, Y. Preparation and properties of dihydroubiquinone: cytochrome c oxidoreductase (complex III) (1978), Methods Enzymol., 53, 35-40.
[Nelson 1978] Nelson, B.D.; Gellerfors, P. Characterization and resolution of complex III from beef heart mitochondria (1978), Methods Enzymol., 53, 80-91.
[Palmer 1978] Palmer, G. Complex III from bakers yeast (1978), Methods Enzymol., 53, 113-121.
[Siedow 1978] Siedow, J.N.; Power, S.; de la Rosa, F.F.; Palmer, G. The preparation and characterization of highly purified, enzymically active complex III from bakers yeast (1978), J. Biol. Chem., 253, 2392-2399.
[Weiss 1978] Weiss, H.; Juchs, B.; Ziganke, B. Complex III from mitochondria on Neurospora crassa: purification, characterization, and resolution (1978), Methods Enzymol., 53, 98-112.
[von Jagow 1978] von Jagow, G.; Schaegger, H.; Engel, W.D.; Riccio, P.; Kolb, H.J.; Klingenberg, M. Complex III from beef heart: isolation by hydroxyapatite chromatography in Triton X-100 and characterization (1978), Methods Enzymol., 53, 92-98.
[Ragman 1979] Ragman, I. Reconstitution of energy conservation (1979), Methods Enzymol., 78, 715-736.
[Weiss 1979] Weiss, H.; Kolb, H.J. Isolation of mitochondrial succinate: ubiquinone reductase, cytochrome c reductase and cytochrome c oxidase from Neurospora crassa using nonionic detergent (1979), Eur. J. Biochem., 99, 139-149.
[Engel.W.D.; Schaegger 1980] Engel.W.D.; Schaegger, H.; von Jagow, G. Ubiquinol-cytochrome c reductase (EC 1.10.2.2). Isolation in triton X-100 by hydroxyapatite and gel chromatography. Structural and functional properties (1980), Biochim. Biophys. Acta, 592, 211-222.
[Wakabayashi 1980] Wakabayashi, S.; Matsubara, H.; Kim, C.H.; Kawai, K.; King, T.E. The complete amino acid sequence of bovine heart cytochrome C1 (1980), Biochem. Biophys. Res. Commun., 97, 1548-1554.
[Yu 1980] Yu, C.A.; Yu, L. Resolution and reconstitution of succinate-cytochrome c reductase. Preparations and properties of high purity succinate dehydrogenase and ubiquinol-cytochrome c reductase (1980), Biochim. Biophys. Acta, 591, 409-420.
[De Vries 1980] De Vries, S.; Berden, J.A.; Slater, E.C. Properties of a semiquinone anion located in the QH2:cytochrome c oxidoreductase segment of the mitochondrial respiratory chain (1980), FEBS Lett., 122, 143-148.
[Yu 1982a] Yu, L.; Yu, C.A Quantitative resolution of succinate cytochrome c reductase into succinate-ubiquinone and ubiquinol-cytochrome c reductases (1982), J. Biol. Chem., 257, 2016-2021.
[Anderson 1982] Anderson, S.; de Brujin, M.H.L.; Coulson, A.R.; Eperon, I.C.; Sanger, F.; Young, I.G. Complete sequence of bovine mitochondrial DNA. Conserved features of the mammalian mitochondrial genome (1982), J. Mol. Biol., 156, 683-717.
[Diggens 1982] Diggens, R.J.; Ragan, C.I. Properties of ubiquinol oxidase reconstituted from ubiquinol-cytochrome c reductase, cytochrome c and cytochrome c oxidase (1982), Biochem. J., 202, 527-534.
[Gabellini 1982] Gabellini, N.; Bowyer, J.R.; Hurt, E.; Melandri, B.A.; Hauska, G. A cytochrome b/c1 complex with ubiquinol--cytochrome c2 oxidoreductase activity from Rhodopseudomonas sphaeroides GA (1982), Eur. J. Biochem., 126, 105-110.
[Wakabayashi 1982] Wakabayashi, S.; Takeda, H.; Matsubara, H.; Kim.C.H.; King, T.E. Identity of the heme-not-containing protein in bovine heart cytochrome c1 preparation with the protein mediating c1-c complex formation--a protein with high glutamic acid content (1982), J. Biochem., 91, 2077-2085.
[Yu 1982b] Yu, L.; Yu, C.A. Isolation and properties of the cytochrome B-C1 complex from Rhodopseudomonas sphaeroides (1982), Biochem. Biophys. Res. Commun., 108, 1285-1292.
[Van Loon 1982] Van Loon, A.P.G.M.; de Groot, R.; van Eyk, E.; van der Horst, G.T.J.; Grivell, L.A. Isolation and characterization of nuclear genes coding for subunits of the yeast ubiquinol-cytochrome c reductase complex (1982), Gene, 20, 323-337.
[Engel 1983] Engel, W.D.; Schaegger, H.; von Jagow, G. Isolation of complex III from various mitochondria. Comparison of the structural and functional properties of the preparations from beef heart, calf liver and Neurospora crassa (1983), Hoppe-Seyler's Z. Physiol. Chem., 364, 1753-1763.
[Hovmöller 1983] Hovmöller, S.; Slaughter, M.; Berriman, J.; Karlson, B.; Weiss, H.; Leonard, K. Structural studies of cytochrome reductase. Improved membrane crystals of the enzyme complex and crystallization of a subcomplex (1983), J. Mol. Biol., 165, 401-406.
[Schaegger 1983] Schaegger, H.; von Jagow, G.; Borchart, U.; Machleidt, G. Amino-acid sequence of the smallest protein of the cytochrome c1 subcomplex from beef heart mitochondria (1983), Hoppe-Seyler's Z. Physiol. Chem., 364, 307-311.
[Yu 1983] Yu, L.; Yu, C.A. The existence of an antimycin A insensitive ubiquinol-cytochrome c reductase activity in the photosynthetic apparatus (1983), Biochem. Biophys. Res. Commun., 112, 450-457.
[Van Loon 1983a] Van Loon, A.P.G.M.; Kreike, J.; de Ronde, A.; van der Horst, G.T.; Gasser, S.M.; Grivell, L.A. Biosynthesis of the ubiquinol-cytochrome c reductase complex in yeast. Characterization of precursor forms of the 44-kDa, 40-kDa and 17-kDa subunits and identification of individual messenger RNAs for these and other imported subunits of the complex (1983), Eur. J. Biochem., 135, 457-463.
[Van Loon 1983b] Van Loon, A.P.G.M.; Maarse, A.C.; Riezman, H.; Grivell, L.A. Isolation, characterization and regulation of expression of the nuclear genes for the core II and Rieske iron-sulphur proteins of the yeast ubiquinol-cytochrome c reductase (1983), Gene, 26, 261-272.
[Froud 1984a] Froud, R.J.; Ragan, C.I. Cytochrome c mediates electron transfer between ubiquinol-cytochrome c reductase and cytochrome c oxidase by free diffusion along the surface of the membrane (1984), Biochem. J., 217, 561-571.
[Froud 1984b] Froud, R.J.; Ragan, C.I. Cytochrome c-mediated electron transfer between ubiquinol-cytochrome c reductase and cytochrome c oxidase (1984), Biochem. J., 217, 551-560.
[Glaser 1984] Glaser, E.G.; Meinhardt, S.W.; Crofts, A.R. Reduction of cytochrome b-561 through the antimycin-sensitive site of the ubiquinol-cytochrome c2 oxidoreductase complex of Rhodopseudomonas sphaeroides (1984), FEBS Lett., 178, 336-342.
[Robertson 1984] Robertson, D.E.; Prince, R.C.; Bowyer, J.R.; Matsuura, K.; Dutton, P.L.; Ohnishi, T. Thermodynamic properties of the semiquinone and its binding site in the ubiquinol-cytochrome c(c2) oxidoreductase of respiratory and photosynthetic systems (1984), J. Biol. Chem., 259, 1758-1763.
[Speck 1984] Speck, S.H.; Margoliash, E. Characterization of the interaction of cytochrome c and mitochondrial ubiquinol-cytochrome c reductase (1984), J. Biol. Chem., 259, 1064-1072.
[Yu 1984] Yu, L.; Mei, Q.C.; Yu, C.A. Characterization of purified cytochrome b-c1 complex from Rhodopseudomonas sphaeroides R-26 (1984), J. Biol. Chem., 259, 5752-5760.
[Borchart 1985] Borchart, U.; Machleidt, W.; Schaegger, H.; Link, T.A.; von Jagow, G. Isolation and amino acid sequence of the 8 kDa DCCD-binding protein of beef heart ubiquinol:cytochrome c reductase (1985), FEBS Lett., 191, 125-130.
[Bowyer 1985] Bowyer, J.R.; Hunter, C.N.; Ohnishi, T.; Niederman, R.A. Photosynthetic membrane development in Rhodopseudomonas sphaeroides (1985), J. Biol. Chem., 260, 3295-3304.
[Eposti 1985] Eposti, M.D.; Flamini, E.; Zannoni, D. Functional characterization and partial purification of the ubiquinol-cytochrome c oxidoreductase from higher plant mitochondria (Helianthus tuberosus) (1985), Plant Physiol., 77, 758-764.
[Gwak 1985] Gwak, S.H.; Yu, L.; Yu, C.A. Studies of protein-phospholipid interaction in isolated mitochondrial ubiquinone-cytochrome c reductase (1985), Biochim. Biophys. Acta, 809, 187-198.
[Wakabayashi 1985] Wakabayashi, S.; Takao, T.; Shimonishi, Y.; Kuramitsu, S.; Matsubara, H.; Wang, T.Y.; Zhang, Z.P.; King, T.E. Complete amino acid sequence of the ubiquinone binding protein (QP-C), a protein similar to the 14,000-dalton subunit of the yeast ubiquinol-cytochrome c reductase complex (1985), J. Biol. Chem., 260, 337-343.
[Yu 1985] Yu, L.; Yang, F.D.; Yu, L.A. Interaction and identification of ubiquinone-binding proteins in ubiquinol-cytochrome c reductase by azido-ubiquinone derivatives (1985), J. Biol. Chem., 260, 963-973.
[Borchart 1986] Borchart, U.; Machleidt, W.; Schaegger, H.; Link, T.A.; von Jagow, G. Isolation and amino acid sequence of the 9.5 kDa protein of beef heart ubiquinol:cytochrome c reductase (1986), FEBS Lett., 200, 81-86.
[Linke 1986] Linke, P.; Weiss, H. Reconstitution of ubiquinol-cytochrome-c reductase from Neurospora mitochondria with regard to subunits I and II (1986), Methods Enzymol., 126, 201-210.
[Moser 1986] Moser, C.C.; Giangiacomo, K.M.; Matsuura, K.; de Vries, S.; Dutton, P.L. Construction of the photosynthetic reaction center-mitochondrial ubiquinol-cytochrome-c oxidoreductase hybrid system (1986), Methods Enzymol., 126, 293-305.
[Nalecz 1986] Nalecz, M.J.; Casey, R.P.; Azzi, A. Use of N,N-dicyclohexylcarbodiimide to study membrane-bound enzymes (1986), Methods Enzymol., 125, 86-108.
[Schaegger 1986] Schaegger, H.; Link, T.A.; Engel, W.D.; von Jagow, G. Isolation of the eleven protein subunits of the bc1 complex from beef heart (1986), Methods Enzymol., 126, 224-237.
[Shimomura 1986] Shimomura, Y.; Nishikimi, M.; Ozawa, T. Purification of the iron-sulfur protein, ubiquinone-binding protein, and cytochrome c1 from a single source of mitochondrial complex III (1986), Anal. Biochem., 153, 126-131.
[Tzagoloff 1986] Tzagoloff, A.; Wu, M.; Crivellone, M. Assembly of the mitochondrial membrane system. Characterization of COR1, the structural gene for the 44-kilodalton core protein of yeast coenzyme QH2-cytochrome c reductase (1986), J. Biol. Chem., 261, 17163-17169.
[Valpuesta 1986] Valpuesta, J.M.; Arrondo, J.L.R.; Barbero, M.C.; Pons, M.; Goni, F.M. Membrane-surfactant interactions. The role of surfactant in mitochondrial complex III-phospholipid-triton X-100 mixed micelles (1986), J. Biol. Chem., 261, 6578-6584.
[Weiss 1986] Weiss, H.; Hovmoeller, S.; Leonard, K. Preparation of membrane crystals of ubiquinol-cytochrome-c reductase from Neurospora mitochondria and structure analysis by electron microscopy (1986), Methods Enzymol., 126, 191-201.
[Yang 1986] Yang, X.; Trumpower, B.L. Purification of a three-subunit ubiquinol-cytochrome c oxidoreductase complex from Paracoccus denitrificans [published erratum appears in J Biol Chem 1986 Nov 25;261(33):15813] (1986), J. Biol. Chem., 261, 12282-12289.
[Beckmann 1987] Beckmann, J.D.; Ljungdahl, P.O.; Lopez, J.L.; Trumpower, B.L. Isolation and characterization of the nuclear gene encoding the Rieske iron-sulfur protein (RIP1) from Saccharomyces cerevisiae (1987), J. Biol. Chem., 262, 8901-8909.
[Daldal 1987] Daldal, F.; Davidson, E.; Cheng, S. Isolation of the structural genes for the Rieske Fe-S protein, cytochrome b and cytochrome c1 all components of the ubiquinol: cytochrome c2 oxidoreductase complex of Rhodopseudomonas capsulata (1987), J. Mol. Biol., 195, 1-12.
[Davidson 1987] Davidson, E.; Daldal, F. Primary structure of the bc1 complex of Rhodopseudomonas capsulata. Nucleotide sequence of the pet operon encoding the Rieske cytochrome b, and cytochrome c1 apoprotein (1987), J. Mol. Biol., 195, 13-24.
[Degli Esposti 1987] Degli Esposti, M.; Ballester, F.; Solaini, G.; Lenaz, G. The circular-dichroic properties of the 'Rieske'iron-sulphur protein in the mitochondrial ubiquinol:cytochrome c reductase (1987), Biochem. J., 241, 285-290.
[Meinhardt 1987] Meinhardt, S.W.; Yang, X.; Trumpower, B.L.; Ohnishi, T. Identification of a stable ubisemiquinone and characterization of the effects of ubiquinone oxidation-reduction status on the Rieske iron-sulfur protein in the three-subunit ubiquinol-cytochrome c oxidoreductase complex of Paracoccus denitrificans (1987), J. Biol. Chem., 262, 8702-8706.
[Oudshoorn 1987] Oudshoorn, P.; van Steeg, H.; Swinkels, B.W.; Shoppink, P.; Grivell, L.A. Subunit II of yeast QH2:cytochrome-c oxidoreductase. Nucleotide sequence of the gene and features of the protein (1987), Eur. J. Biochem., 163, 97-103.
[Schaegger 1987] Schaegger, H.; Borchart, U.; Link, T.A.; von Jagow, G. Isolation and amino acid sequence of the Rieske iron sulfur protein of beef heart ubiquinol:cytochrome c reductase (1987), FEBS Lett., 219, 161-168.
[Weiss 1987] Weiss, H.; Linke, P.; Haiker, H.; Leonard, K. Structure and function of the mitochondrial ubiquinol: cytochrome c reductase and NADH: ubiquinone reductase (1987), Biochem. Soc. Trans., 15, 100-103.
[Brasseur 1988] Brasseur, R. Calculation of the three-dimensional structure of Saccharomyces cerevisiae cytochrome b inserted in a lipid matrix (1988), J. Biol. Chem., 263, 12571-12575.
[Gonzales-Halphen 1988] Gonzales-Halphen, D.; Lindorfer, A.; Capaldi, M.A. Subunit arrangement in beef heart complex III (1988), Biochemistry, 27, 7021-7031.
[Takamiya 1988] Takamiya, K.I. Enzymatic properties of ubiquinol:cytochrome c2 oxidoreductase in situ in Rhodopseudomonas palustris membranes (1988), J. Biochem., 103, 755-758.
[Di Rago 1988] Di Rago, J.P.; Colson, A.M. Molecular basis for resistance to antimycin and diuron, Q-cycle inhibitors acting at the Qi site in the mitochondrial ubiquinol-cytochrome c reductase in Saccharomyces cerevisiae (1988), J. Biol. Chem., 263, 12564-12570.
[Degli Esposti 1989] Degli Esposti, M.; Palmer, G.; Lenaz, G. Circular dichroic spectroscopy of membrane haemoproteins. The molecular determinants of the dichroic properties of the b cytochromes in various ubiquinol:cytochrome c reductases (1989), Eur. J. Biochem., 182, 27-36.
[Kriauciunas 1989] Kriauciunas, A.; Yu, L.; Yu, C.A.; Wynn, R.M.; Knaff, D.B. The Rhodospirillum rubrum cytochrome bc1 complex: peptide composition, prosthetic group content and quinone binding (1989), Biochim. Biophys. Acta, 976, 70-76.
[Wu 1989] Wu, M.; Tzagoloff, A. Identification and characterization of a new gene (CBP3)required for the expression of yeast conezyme QH2-cytochrome c reductase (1989), J. Biol. Chem., 254, 11122-11130.
[Andrews 1990] Andrews, K.M.; Crofts, A.R.; Gennis, R.B. Large-scale purification and characterization of a highly active four-subunit cytochrome bc1 complex from Rhodobacter sphaeroides (1990), Biochemistry, 29, 2645-2651.
[Morgan-Hughes 1990] Morgan-Hughes, J.A.; Schapira, A.H.V.; Cooper, J.M.; Holt, I.J.; Harding, A.E.; Clark, J.B. The molecular pathology of respiratory-chain dysfunction in human mitochondrial myopathies (1990), Biochim. Biophys. Acta, 1018, 217-222.
[Schmitt 1990] Schmitt, M.E.; Phillips, J.D.; Trumpower, B.L. Genetic controls of mitochondrial development and function. Genetic analysis of subunits 6 and 9 of yeast ubiquinol-cytochrome c oxidoreductase complex (1990), Biochim. Biophys. Acta, 1018, 119-123.
[Trumpower 1990] Trumpower, B.L. Cytochrome bc1 complexes of microorganisms (1990), Microbiol. Rev., 54, 101-129.
[Usui 1990] Usui, S.; Yu, L.; Yu, C.A. The small molecular mass ubiquinone-binding protein (QPc-9.5 kDa) in mitochondrial ubiquinol-cytochrome c reductase: isolation, ubiquinone-binding domain, and immunoinhibition (1990), Biochemistry, 29, 4618-4626.
[Weiss 1990] Weiss, H.; Leonard, K.; Neupert, W. Puzzling subunits of mitochondrial cytochrome reductase (1990), Trends Biochem. Sci., 15, 178-180.
[Cavazzoni 1993] Cavazzoni, M.; Svobodova, J.; De Santis, A.; Fato, R.; Lenaz, G. Steady-state kinetics of ubiquinol-cytochrome c reductase in Saccharomyces cerevisiae mitochondria: effects of fluidity changes obtained by different growth temperatures (1993), Arch. Biochem. Biophys., 303, 246-254.
[Robertson 1993] Robertson, D.E.; Ding, H.; Chelminski, P.R.; Slaughter, C.; Hsu, J.; Moomaw, C.; Tokito, M.; Dutton, P.L.; Daldal, F. Hydroubiquinone-cytochrome c2 oxidoreductase from Rhodobacter capsulatus: Definition of a minimal, functional isolated preparation (1993), Biochemistry, 32, 1310-1317.
[Yu 1993] Yu, C.A.; Yu, L. Mitochondrial ubiquinol-cytochrome c reductase complex: Crystallization and protein:ubiquinone interaction (1993), J. Bioenerg. Biomembr., 25, 259-273.
[Bruel 1995] Bruel, C.; di Rago, J.P.; Slonimski, P.P.; Lemesle-Meunier, D. Role of the evolutionarily conserved cytochrome b tryptophan 142 in the ubiquinol oxidation catalyzed by the bc1 complex in the yeast Saccharomyces cerevisiae (1995), J. Biol. Chem., 270, 22321-22328.
[Saribas 1995] Saribas, A.S.; Ding, H.; Dutton, P.L.; Daldal, F. Tyrosine 147 of cytochrome b is required for efficient electron transfer at the ubihydroquinone oxidase site (Qo) of the cytochrome bc1 complex (1995), Biochemistry, 34, 16004-16012.
[Schaegger 1995] Schaegger, H.; Brandt, U.; Gencic, S.; von Jagow, G. Ubiquinol-cytochrome-c reductase from human and bovine mitochondria (1995), Methods Enzymol., 260, 82-96.
[Schulte 1995] Schulte, U.; Weiss, H. Ubiquinol-cytochrome-c oxidoreductase of Neurospora crassa (1995), Methods Enzymol., 260, 63-70.
[Bouzidi 1996] Bouzidi, M.F.; Carrier, H.; Godinot, C. Antimycin resistance and ubiquinol cytochrome c reductase instability associated with a human cytochrome b mutation (1996), Biochim. Biophys. Acta, 1317, 199-209.
[Brandt 1997] Brandt, U.; Okun, J.G. Role of deprotonation events in ubihydroquinone:cytochrome c oxidoreductase from bovine heart and yeast mitochondria (1997), Biochemistry, 36, 11234-11240.
[Matsuno-Yagi 1997] Matsuno-Yagi, A.; Hatefi, Y. Ubiquinol:cytochrome c oxidoreductase. The redox reactions of the bis-heme cytochrome b in unenergized and energized submitochondrial particles (1997), J. Biol. Chem., 272, 16928-16933.
[Orii 1997] Orii, Y.; Miki, T. Oxidation process of bovine heart ubiquinol-cytochrome c reductase as studied by stopped-flow rapid-scan spectrophotometry and simulations based on the mechanistic Q cycle model (1997), J. Biol. Chem., 272, 17594-17604.
[Murakami 1998] Murakami, S.; Shinzawa-Itoh, K.; Yoshikawa, S. Crystals of bovine heart ubiquinol-cytochrome c reductase diffracting X-rays up to 2.8 A resolution at 276 K (1998), Acta Crystallogr. Sect. D, 54, 146-147.
[Saribas 1998] Saribas, A.S.; Valkova-Valchanova, M.; Tokito, M.K.; Zhang, Z.; Berry, E.A.; Daldal, F. Interactions between the Cytochrome b, Cytochrome c1, and Fe-S protein subunits at the ubihydroquinone oxidation site of the bc1 complex of Rhodobacter capsulatus (1998), Biochemistry, 37, 8105-8114.
[Snyder 1998] Snyder, C.; Trumpower, B.L. Mechanism of ubiquinol oxidation by the cytochrome bc1 complex: pre-steady-state kinetics of cytochrome bc1 complexes containing site-directed mutants of the Rieske iron-sulfur protein (1998), Biochim. Biophys. Acta, 1365, 125-134.
[Guergova-Kuras 1999] Guergova-Kuras, M.; Salcedo-Hernandez, R.; Bechmann, G.; Kuras, R.; Gennis, R.B.; Crofts, A.R. Expression and one-step purification of a fully active polyhistidine-tagged cytochrome bc1 complex from Rhodobacter sphaeroides (1999), Protein Expr. Purif., 15, 370-380.
[Hong 1999] Hong, S.; Ugulava, N.; Guergova-Kuras, M.; Crofts, A.R. The energy landscape for ubihydroquinone oxidation at the Q0 site of the bc1 complex in Rhodobacter sphaeroides (1999), J. Biol. Chem., 274, 33931-33944.
[Brass 2001] Brass, E.P.; Hiatt, W.R.; Gardner, A.W.; Hoppel, C.L. Decreased NADH dehydrogenase and ubiquinol-cytochrome c oxidoreductase in peripheral arterial disease (2001), Am. J. Physiol., 280, H603-H609.
[Matsuno-Yagi 2001] Matsuno-Yagi, A.; Hatefi, Y. Ubiquinol:cytochrome c oxidoreductase (complex III). Effect of inhibitors on cytochrome b reduction in submitochondrial particles and the role of ubiquinone in complex III (2001), J. Biol. Chem., 276, 19006-19011.
[Ouchane 2002] Ouchane, S.; Agalidis, I.; Astier, C. Natural resistance to inhibitors of the ubiquinol cytochrome c oxidoreductase of Rubrivivax gelatinosus: sequence and functional analysis of the cytochrome bc1 complex (2002), J. Bacteriol., 184, 3815-3822.
[Schuetz 2003] Schuetz, M.; Schoepp-Cothenet, B.; Lojou, E.; Woodstra, M.; Lexa, D.; Tron, P.; Dolla, A.; Durand, M.C.; Stetter, K.O.; Baymann, F. The naphthoquinol oxidizing cytochrome bc1 complex of the hyperthermophilic knallgasbacterium Aquifex aeolicus: properties and phylogenetic relationships (2003), Biochemistry, 42, 10800-10808.
[Gao 2003] Gao, X.; Wen, X.; Esser, L.; Quinn, B.; Yu, L.; Yu, C.A.; Xia, D. Structural basis for the quinone reduction in the bc1 complex: a comparative analysis of crystal structures of mitochondrial cytochrome bc1 with bound substrate and inhibitors at the Qi site (2003), Biochemistry, 42, 9067-9080.
[Trumpower 2002] Trumpower, B.L. A concerted, alternating sites mechanism of ubiquinol oxidation by the dimeric cytochrome bc1 complex (2002), Biochim. Biophys. Acta, 1555, 166-173.
[Hunte 2002] Hunte, C.; Solmaz, S.; Lange, C. Electron transfer between yeast cytochrome bc1 complex and cytochrome c: a structural analysis (2002), Biochim. Biophys. Acta, 1555, 21-28.
[Crofts 2004] Crofts, A.R. Proton-coupled electron transfer at the Qo-site of the bc1 complex controls the rate of ubihydroquinone oxidation (2004), Biochim. Biophys. Acta, 1655, 77-92.
[Gutierrez-Cirlos 2002] Gutierrez-Cirlos, E.B.; Trumpower, B.L. Inhibitory analogs of ubiquinol act anti-cooperatively on the yeast cytochrome bc1 complex. Evidence for an alternating, half-of-the-sites mechanism of ubiquinol oxidation (2002), J. Biol. Chem., 277, 1195-1202.
[Covian 2004] Covian, R.; Gutierrez-Cirlos, E.B.; Trumpower, B.L. Anti-cooperative oxidation of ubiquinol by the yeast cytochrome bc1 complex (2004), J. Biol. Chem., 279, 15040-15049.
[Gutierrez-Cirlos 2004] Gutierrez-Cirlos, E.B.; Merbitz-Zahradnik, T.; Trumpower, B.L. Inhibition of the yeast cytochrome bc1 complex by ilicicolin H, a novel inhibitor that acts at the Qn site of the bc1 complex (2004), J. Biol. Chem., 279, 8708-8714.
[Cape 2005a] Cape, J.L.; Bowman, M.K.; Kramer, D.M. Reaction intermediates of quinol oxidation in a photoactivatable system that mimics electron transfer in the cytochrome bc1 complex (2005), J. Am. Chem. Soc., 127, 4208-4215.
[Kessl 2005] Kessl, J.J.; Ha, K.H.; Merritt, A.K.; Lange, B.B.; Hill, P.; Meunier, B.; Meshnick, S.R.; Trumpower, B.L. Cytochrome b mutations that modify the ubiquinol-binding pocket of the cytochrome bc1 complex and confer anti-malarial drug resistance in Saccharomyces cerevisiae (2005), J. Biol. Chem., 280, 17142-17148.
[Cape 2005b] Cape, J.L.; Strahan, J.R.; Lenaeus, M.J.; Yuknis, B.A.; Le, T.T.; Shepherd, J.N.; Bowman, M.K.; Kramer, D.M. The respiratory substrate rhodoquinol induces Q-cycle bypass reactions in the yeast cytochrome bc1 complex: mechanistic and physiological implications (2005), J. Biol. Chem., 280, 34654-34660.
[Covian 2006] Covian, R.; Trumpower, B.L. Regulatory interactions between ubiquinol oxidation and ubiquinone reduction sites in the dimeric cytochrome bc1 complex (2006), J. Biol. Chem., 281, 30925-30932.
[Ding 2006] Ding, M.G.; di Rago, J.P.; Trumpower, B.L. Investigating the Qn site of the cytochrome bc1 complex in Saccharomyces cerevisiae with mutants resistant to ilicicolin H, a novel Qn site inhibitor (2006), J. Biol. Chem., 281, 36036-36043.
[Forquer 2006] Forquer, I.; Covian, R.; Bowman, M.K.; Trumpower, B.L.; Kramer, D.M. Similar transition states mediate the Q-cycle and superoxide production by the cytochrome bc1 complex (2006), J. Biol. Chem., 281, 38459-38465.
[Rotsaert 2008a] Rotsaert, F.A.; Ding, M.G.; Trumpower, B.L. Differential efficacy of inhibition of mitochondrial and bacterial cytochrome bc1 complexes by center N inhibitors antimycin, ilicicolin H and funiculosin (2008), Biochim. Biophys. Acta, 1777, 211-219.
[Gille 2007] Gille, L.; Stamberg, W.; Jaeger, W.; Reznicek, G.; Netscher, T.; Rosenau, T. A new ubiquinone metabolite and its activity at the mitochondrial bc1 complex (2007), Chem. Res. Toxicol., 20, 591-599.
[Mulkidjanian 2007] Mulkidjanian, A.Y. Proton translocation by the cytochrome bc1 complexes of phototrophic bacteria: introducing the activated Q-cycle (2007), Photochem. Photobiol. Sci., 6, 19-34.
[Kleinschroth 2011] Kleinschroth, T.; Castellani, M.; Trinh, C.H.; Morgner, N.; Brutschy, B.; Ludwig, B.; Hunte, C. X-ray structure of the dimeric cytochrome bc1 complex from the soil bacterium Paracoccus denitrificans at 2.7-A resolution (2011), Biochim. Biophys. Acta, 1807, 1606-1615.
[Xia 2013] Xia, D.; Esser, L.; Tang, W.K.; Zhou, F.; Zhou, Y.; Yu, L.; Yu, C.A. Structural analysis of cytochrome bc1 complexes: implications to the mechanism of function (2013), Biochim. Biophys. Acta, 1827, 1278-1294.
[Yin 2010] Yin, Y.; Yang, S.; Yu, L.; Yu, C.A. Reaction mechanism of superoxide generation during ubiquinol oxidation by the cytochrome bc1 complex (2010), J. Biol. Chem., 285, 17038-17045.
[Fu 2014] Fu, H.; Jin, M.; Ju, L.; Mao, Y.; Gao, H. Evidence for function overlapping of CymA and the cytochrome bc1 complex in the Shewanella oneidensis nitrate and nitrite respiration (2014), Environ. Microbiol., 16, 3181-3195 .
[Siregar 2015] Siregar, J.E.; Kurisu, G.; Kobayashi, T.; Matsuzaki, M.; Sakamoto, K.; Mi-ichi, F.; Watanabe, Y.; Hirai, M.; Matsuoka, H.; Syafruddin, D.; Marzuki, S.; Kita, K. Direct evidence for the atovaquone action on the Plasmodium cytochrome bc1 complex (2015), Parasitol. Int., 64, 295-300 .